ERG8 (SGD:S000004833)
GO-CAM causal activity model. Organism: Saccharomyces cerevisiae S288C.

Annotated activities:
- ERG8 acts in obsolete farnesyl diphosphate biosynthetic process, mevalonate pathway [PMID 200835]
- ERG8 acts in isopentenyl diphosphate biosynthetic process, mevalonate pathway [PMID 200835]
- ERG8 acts in ergosterol biosynthetic process [PMID 200835]
- ERG8 has phosphomevalonate kinase activity [PMID 1846667]
Other statements:
- ERG8 (located in cytoplasm) [PMID 14562095]
- ERG8 (located in nucleus) [PMID 14562095]